Possible Homo sapiens genes, matched automatically to the figure's text: EGF, EGFR, JUN, FOS, MYC, RPS3, BCL2

Caption: The mechanism of carcinogenesis of TSNAs (NNK, NNN, NNA) from THS. TSNAs can cause mutations in oncogenes and tumor suppressor genes, which affect cell proliferation, survival, migration, and invasion, and ultimately lead to cancer development. Metabolically activated TSNAs induce DNA adducts that can be eliminated by a functional DNA repair network, but unresolved DNA adducts further lead to mutations in oncogenes and suppressor genes, the first step in TSNAs-induced carcinogenesis. After NNK exposure, the level of the 8-OHdG adduct in lung tissue increased, which is a marker of DNA oxidative damage. NNA exposure decreased RPS3, so less RPS3 is transferred to the nucleus to bind 8-oxoGuo DNA lesions, and the repair of 8-oxoGuo lesions is not activated. Therefore, 8-OHdG accumulates, as does DNA damage. More interestingly, the decrease in the level of 5-mC level after NNA exposure alters DNA methylation levels and affects epigenetic modification. In addition, the binding of NNK, NNN, and NNA to nAChRs promotes tumor growth by regulating cell proliferation, cell survival, cell migration, and cell invasion, which is the second step in inducing cancer. The binding of NNK to α7nAChRs and NNN to αβnAChRs activates the Ca2+ channel of the voltage gate, causing Ca2+ to flood into lung cells, leading to membrane depolarization. In turn, protein kinase C, serine/threonine kinases, RAF1, mitogen-activated extracellular signal-regulated kinases (ERK) 1 and ERK2, and transcription factors FOS, JUN, and MYC are activated, leading to cell proliferation. NNK acts as an agonist of β-ARs and binds directly to them with high affinity to activate epidermal growth factor receptor (EGFR) via cAMP signals initiated by β-ARs, thus initiating the Ras/Raf/MEK/ERK-MAPK pathway and affecting cell proliferation. NNA may increase the level of mitochondrial Ca2+ and intracellular ROS by binding to α3β2nAChRs and α7nAChRs, thus affecting the cellular microenvironment.
Paper: Indoor Secondary Pollutants Cannot Be Ignored: Third-Hand Smoke. Jia-Xun Wu, et al. Toxics. 2022 Jul;10(7):363. PMC9316611, F2
Pathway figure: Indoor Secondary Pollutants Cannot Be Ignored: Third-Hand Smoke
